SP1-E2F2 complex
Mammalia, CORUM

Functions: positive regulation of transcription, DNA-templated
Purification: pull down
Reference: PMID 8657141

Subunits (2):
- SP1: Transcription factor Sp1
- E2f2: Transcription factor E2F2
